Possible Homo sapiens genes, matched automatically to the figure's text: GDF15, GFRAL, RET, NTS

Caption: Action of GDF15 under conditions of chronic stress. Circulating GDF15 increases in response to various cellular stresses and crosses the blood-brain barrier. GDF15 binds to GFRAL and activates RET in neurons in the hindbrain area postrema (AP) and nucleus of the solitary tract (NTS). This central pathway leads to reduced food intake, causing loss of lean body mass and anorexia-cachexia syndrome.
Paper: RET receptor signaling: Function in development, metabolic disease, and cancer. Masahide TAKAHASHI. Proc Jpn Acad Ser B Phys Biol Sci. 2022 Mar 11;98(3):112-125. PMC8948417, F4
Pathway figure: RET receptor signaling: Function in development, metabolic disease, and cancer
